Yao2008_Rb_E2F_Switch (BioModels BIOMD0000000318)

Organism: Mammalia
Publication: PMID 18364697
Annotated as: Reactome REACT_1783.2, GO:2000045, GO:0000083

This is the model described in the article:
A bistable Rb-E2F switch underlies the restriction point
Guang Yao, Tae Jun Lee, Seiichi Mori, Joseph R. Nevins, Lingchong You, Nat Cell Biol 2008 10:476-482; PMID: 18364697 ; DOI: 10.1038/ncb1711 .
Abstract:
The restriction point (R-point) marks the critical event when a mammalian cell commits to proliferation and becomes independent of growth stimulation. It is fundamental for normal differentiation and tissue homeostasis, and seems to be dysregulated in virtually all cancers. Although the R-point has been linked to various activities involved in the regulation of G1-S transition of the mammalian cell cycle, the underlying mechanism remains unclear. Using single-cell measurements, we show here that the Rb-E2F pathway functions as a bistable switch to convert graded serum inputs into all-or-none E2F responses. Once turned ON by sufficient serum stimulation, E2F can memorize and maintain this ON state independently of continuous serum stimulation. We further show that, at critical concentrations and duration of serum stimulation, bistable E2F activation correlates directly with the ability of a cell to traverse the R-point.
This model reproduces the serum-pulse stimulation-protocol in Figure 3(b).

Compartments: cell (size 1) GO:0005622

Species
- Myc: symbol MC; initial 0; UniProt P01106 MYC
- E2F: symbol EF; initial 0; UniProt Q01094 E2F1
- CycD: symbol CD; initial 0; GO:0000307; InterPro IPR015451; GO:0004693
- CycE: symbol CE; initial 0; GO:0000307; UniProt P24864 CCNE1; UniProt O96020 CCNE2; GO:0004693
- Rb: symbol RB; initial 0; UniProt P06400 RB1
- Rb-E2F complex: symbol RE; initial 0.55; UniProt P06400 RB1; UniProt Q01094 E2F1
- phosphorylated Rb: symbol RP; initial 0; KEGG C00562; UniProt P06400 RB1

Reactions
1. r1 (composite process): (nothing) => Myc
   rate = cell * kM * S / (KS + S)
   with KS = 0.5, kM = 1 uM per hr
   GO:0010467
   Myc synthesis driven by growth signals (S)
2. r2 (composite process): (nothing) => CycD
   rate = cell * kkCDS * S / (KS + S)
   with KS = 0.5, kkCDS = 0.45 uM per hr
   GO:0010467
   CycD synthesis driven by growth signals
3. r3 (composite process): (nothing) => E2F
   modifier: Myc (raises the rate)
   rate = cell * (kkEF * MC * EF / ((KMC + MC) * (KEF + EF)) + kkb * MC / (KMC + MC))
   with KEF = 0.15 uM, KMC = 0.15 uM, kkEF = 0.4 uM per hr, kkb = 0.003 uM per hr
   GO:0010467
   E2F synthesis by a synergy between Myc and E2F autocatalysis. Since neither Myc nor E2F forms a homodimer, we assumed no cooperativity in gene activation mediated by these factors, and used the Hill coefficient of 1.0. Using Hill coefficient greater than 1.0 will not change the qualitative behavior of system dynamics
4. r4 (composite process): (nothing) => CycE
   modifier: E2F (raises the rate)
   rate = cell * kkCE * EF / (KEF + EF)
   with KEF = 0.15 uM, kkCE = 0.35 uM per hr
   GO:0031659
   CycE synthesis driven by E2F
5. r5 (composite process): (nothing) => CycD
   modifier: Myc (raises the rate)
   rate = cell * kkCD * MC / (KMC + MC)
   with KMC = 0.15 uM, kkCD = 0.03 uM per hr
   GO:0031659
   CycD synthesis driven by Myc
6. r6 (composite process): (nothing) => Rb
   rate = cell * kkRB
   with kkRB = 0.18 uM per hr
   GO:0010467
   Constitutive Rb synthesis
7. r7 (dissociation): Rb-E2F complex => E2F + phosphorylated Rb
   modifiers: CycD (raises the rate), CycE (raises the rate)
   rate = cell * (kkRBPP * CD * RE / (KD + RE) + kkRBPP * CE * RE / (KE + RE))
   with KD = 0.92 uM, KE = 0.92 uM, kkRBPP = 18 per hr
   GO:0004693, GO:0043241, EC 2.7.11.22
   E2F dissociation from Rb-E2F complex by CycD- and CycE-mediated phosphorylation
8. r8 (non-covalent binding): E2F + Rb => Rb-E2F complex
   rate = cell * kkRE * RB * EF
   with kkRE = 180 per uM per hr
   GO:0006461
   E2F titration by Rb via E2F-Rb complex formation
9. r9 (phosphorylation): Rb => phosphorylated Rb
   modifiers: CycD (raises the rate), CycE (raises the rate)
   rate = cell * (kkRBP * CD * RB / (KD + RB) + kkRBP2 * CE * RB / (KE + RB))
   with KD = 0.92 uM, KE = 0.92 uM, kkRBP = 18 per hr, kkRBP2 = 18 per hr
   EC 2.7.11.22, GO:0006468
   Rb phosphorylation by CycD and CycE
10. r10 (dephosphorylation): phosphorylated Rb => Rb
   rate = cell * kkRBUP * RP / (Kp + RP)
   with Kp = 0.01 uM, kkRBUP = 3.6 uM per hr
   GO:0006470
   Rb dephosphorylation
11. r11 (degradation): Myc => (nothing)
   rate = cell * dMC * MC
   with dMC = 0.7 per hr
   GO:0030163
   Myc decay
12. r12 (degradation): E2F => (nothing)
   rate = cell * dEF * EF
   with dEF = 0.25 per hr
   GO:0030163
   E2F decay
13. r13 (degradation): CycE => (nothing)
   rate = cell * dCE * CE
   with dCE = 1.5 per hr
   GO:0030163
   CycE decay
14. r14 (degradation): CycD => (nothing)
   rate = cell * dCD * CD
   with dCD = 1.5 per hr
   GO:0030163
   CycD decay
15. r15 (degradation): Rb => (nothing)
   rate = cell * dRB * RB
   with dRB = 0.06 per hr
   GO:0030163
   Rb decay
16. r16 (degradation): phosphorylated Rb => (nothing)
   rate = cell * dRP * RP
   with dRP = 0.06 per hr
   GO:0030163
   Phosphorylated Rb decay
17. r17 (degradation): Rb-E2F complex => (nothing)
   rate = cell * dRE * RE
   with dRE = 0.03 per hr
   GO:0030163
   Rb-E2F complex decay

Parameters
S = 1

Events
- e1: when time > 0, set S = 20
- e2: when time > 5, set S = 1